A KEGG ortholog group

## Functional classification
  KEGG Orthology (KO) > Not Included in Pathway or Brite > Unclassified: metabolism > Enzymes with EC numbers
  Enzymes > 2. Transferases > 2.3  Acyltransferases > 2.3.1  Transferring groups other than aminoacyl groups > 2.3.1.18  this ortholog

This ortholog is galactoside O-acetyltransferase.
KEGG ortholog K00633
Symbol: lacA
EC: 2.3.1.18

## Genes in model organisms
  Escherichia coli K-12 MG1655: lacA

## Cross-references
  COG: COG0110
  GO: 0008870

## References
  Hediger MA et al. DNA sequence of the lactose operon: the lacA gene and the transcriptional termination region. Proc Natl Acad Sci U S A 82:6414-8 (1985) PMID:3901000
